# ABI5 regulon

Organism: Arabidopsis thaliana
Source: AGRIS AtRegNet

Targets (1):
- AT3G02480, Late embryogenesis abundant protein (LEA) family protein: direct, PMID 27095403

Regulator gene: AT2G36270, Basic-leucine zipper (bZIP) transcription factor family protein
